Reaction catalysed:
- 13-hydroxylupanine + (2E)-2-methylbut-2-enoyl-CoA = 13-(2-methylcrotonoyloxy)lupanine + CoA
Rhea reactions: 13-hydroxylupanine + (2E)-2-methylbut-2-enoyl-CoA = 13-(2-methylcrotonoyloxy)lupanine + CoA (RHEA:12360)

Swiss-Prot proteins (1 in 1 organisms):
- Lupinus albus (White lupine) (Lupinus termis): HMT/HLT (Q5H873)

This is EC 2.3.1.93, 13-hydroxylupanine O-tigloyltransferase.
Class: Transferases (EC 2.-.-.-) > Acyltransferases (EC 2.3.-.-) > Transferring groups other than amino-acyl groups (EC 2.3.1.-)
Comments:
- Benzoyl-CoA and, more slowly, pentanoyl-CoA, 3-methylbutanoyl-CoA and butanoyl-CoA can act as acyl donors.
- Involved in the synthesis of lupanine alkaloids.
